RHEA:86783: butanoyl-CoA + glycine = N-butanoylglycine + CoA + H(+)

Left side:
- butanoyl-CoA [butyryl-CoA(4−)]: CHEBI:57371; formula C25H38N7O17P3S, charge -4; SMILES CCCC(=O)SCCNC(=O)CCNC(=O)[C@H](O)C(C)(C)COP(=O)([O-])OP(=O)([O-])OC[C@H]1O[C@@H](n2cnc3c(N)ncnc32)[C@H](O)[C@@H]1OP(=O)([O-])[O-]
- glycine [glycine zwitterion]: CHEBI:57305; formula C2H5NO2, charge 0; SMILES [NH3+]CC(=O)[O-]
Right side:
- N-butanoylglycine [butyrylglycinate]: CHEBI:132937; formula C6H10NO3, charge -1; SMILES CCCC(=O)NCC(=O)[O-]
- CoA [coenzyme A(4−)]: CHEBI:57287; formula C21H32N7O16P3S, charge -4; SMILES CC(C)(COP(=O)([O-])OP(=O)([O-])OC[C@H]1O[C@@H](n2cnc3c(N)ncnc32)[C@H](O)[C@@H]1OP(=O)([O-])[O-])[C@@H](O)C(=O)NCCC(=O)NCCS
- H(+) [hydron]: CHEBI:15378; formula H, charge 1; SMILES [H+]
Reaction SMILES (left to right): CCCC(=O)SCCNC(=O)CCNC(=O)[C@H](O)C(C)(C)COP(=O)([O-])OP(=O)([O-])OC[C@H]1O[C@@H](N2C=NC3=C2N=CN=C3N)[C@H](O)[C@@H]1OP(=O)([O-])[O-].[NH3+]CC(=O)[O-]>>CCCC(=O)NCC(=O)[O-].CC(C)(COP(=O)([O-])OP(=O)([O-])OC[C@H]1O[C@@H](N2C=NC3=C2N=CN=C3N)[C@H](O)[C@@H]1OP(=O)([O-])[O-])[C@@H](O)C(=O)NCCC(=O)NCCS.[H+]
Status: approved, chemically balanced.
Specific form of: a fatty acyl-CoA + glycine = an N-(fatty acyl)-glycine + CoA + H(+) (RHEA:64244)

Literature: PMID:24576660
